5-Carboxyvanillic acid (cpd19603) in ModelSEED biochemistry

formula C9H6O6, charge -2, mass 212.0; SMILES COc1cc(C(=O)[O-])cc(C(=O)[O-])c1O; InChIKey NLSSJYQPZIQJNC-UHFFFAOYSA-L

Synonyms: 4-Hydroxy-5-methoxy-1,3-benzenedicarboxylate; 4-Hydroxy-5-methoxyisophthalate; 5-Carboxyvanillate; 5-carboxyvanillate

KEGG C18338; MetaCyc CPD-11853

Formed in:
- H2O + 4-[2-(5-Carboxy-2-hydroxy-3-methoxyphenyl)-2-oxoethylidene]-2-hydroxy-2-pentenedioate => H+ + 4-Methylene-2-oxoglutarate + 5-Carboxyvanillic acid (rxn16137)
- H2O + 4-[2-(5-Carboxy-2-hydroxy-3-methoxyphenyl)-2-oxoethylidene]-2-hydroxy-2-pentenedioate => H+ + 5-Carboxyvanillic acid + 4-carboxy-2-hydroxypenta-2,4-dienoate (rxn21201)
Consumed in:
- H+ + 5-Carboxyvanillic acid <=> CO2 + Vanillate (rxn16138)